Phloroglucinol
Rattus norvegicus, Comparative Toxicogenomics Database, MeSH D010696

Effects on cell and tissue processes:
- Plant Extracts inhibits the reaction [[Sodium Fluoride affects metabolic process] which results in increased abundance of Phloroglucinol analog], in Serum (PMID 34089294)
- [Sodium Fluoride affects metabolic process] which results in increased abundance of Phloroglucinol analog, in Serum (PMID 34089294)
